MNXR123523: cis-delta21-3-oxo-C40:1-[acyl-carrier protein] reductase

Reaction: a cis-delta21-3-hydroxyC40:1-[acp] + NADP(+) = a cis-delta21-3-oxo-C40:1-[acp] + H(+) + NADPH
Mass and charge balanced.
Compounds:
- a cis-delta21-3-hydroxyC40:1-[acp] (MNXM11087; metacycM:cis-delta21-3-hydroxyC40-ACPs), C54H101N3O10PS*2, charge -1, SMILES [*]N[C@@H](COP(=O)([O-])OCC(C)(C)[C@@H](O)C(=O)NCCC(=O)NCCSC(=O)C[C@H](O)CCCCCCCCCCCCCCCCCCC/C=C\CCCCCCCCCCCCCCCC)C([*])=O
- NADP(+) (MNXM5; chebi:58349), C21H25N7O17P3, charge -3, SMILES NC(=O)C1=CC=C[N+]([C@@H]2O[C@H](COP(=O)([O-])OP(=O)([O-])OC[C@H]3O[C@@H](N4C=NC5=C4N=CN=C5N)[C@H](OP(=O)([O-])[O-])[C@@H]3O)[C@@H](O)[C@H]2O)=C1
- a cis-delta21-3-oxo-C40:1-[acp] (MNXM11088; metacycM:cis-delta21-3-oxo-C40-ACPs), C54H99N3O10PS*2, charge -1, SMILES [*]N[C@@H](COP(=O)([O-])OCC(C)(C)[C@@H](O)C(=O)NCCC(=O)NCCSC(=O)CC(=O)CCCCCCCCCCCCCCCCCCC/C=C\CCCCCCCCCCCCCCCC)C([*])=O
- H(+) (MNXM1; mnx:PROTON), H, charge 1, SMILES [H+]
- NADPH (MNXM738702; chebi:57783), C21H26N7O17P3, charge -4, SMILES NC(=O)C1=CN([C@@H]2O[C@H](COP(=O)([O-])OP(=O)([O-])OC[C@H]3O[C@@H](N4C=NC5=C4N=CN=C5N)[C@H](OP(=O)([O-])[O-])[C@@H]3O)[C@@H](O)[C@H]2O)C=CC1
EC numbers: 1.1.1.100 (3-oxoacyl-[acyl-carrier-protein] reductase); 1.1.1.M9

The same reaction in each source database:
- MetaCyc RXN1G-287 (cis-delta21-3-oxo-C40:1-[acyl-carrier protein] reductase): a cis-delta21-3-hydroxyC40:1-[acp] + NADP+ <= a cis-delta21-3-oxo-C40:1-[acp] + NADPH + H+
- ModelSEED rxn26607 (cis-delta21-3-oxo-C40:1-[acyl-carrier protein] reductase; RXN1G-287.c): NADPH + H+ + a cis-delta21-3-oxo-C40:1-[acp] = NADP + a cis-delta21-3-hydroxyC40:1-[acp]
- ModelSEED rxn38602 (cis-delta21-3-oxo-C40:1-[acyl-carrier protein] reductase; RXN1G-287.d): NADPH + H+ + a cis-delta21-3-oxo-C40:1-[acp] = NADP + a cis-delta21-3-hydroxyC40:1-[acp]
- ModelSEED rxn38603 (cis-delta21-3-oxo-C40:1-[acyl-carrier protein] reductase; RXN1G-287.m): NADPH + H+ + a cis-delta21-3-oxo-C40:1-[acp] = NADP + a cis-delta21-3-hydroxyC40:1-[acp]
- ModelSEED rxn38604 (cis-delta21-3-oxo-C40:1-[acyl-carrier protein] reductase; RXN1G-287.n): NADPH + H+ + a cis-delta21-3-oxo-C40:1-[acp] = NADP + a cis-delta21-3-hydroxyC40:1-[acp]
